Ether
Homo sapiens, Comparative Toxicogenomics Database, MeSH D004986

Interactions in context:
- Ether inhibits the reaction [gamma-Aminobutyric Acid results in increased activity of GABBR1 protein] (PMID 10683198)
- Ether promotes the reaction [gamma-Aminobutyric Acid results in increased activity of [GABRA2 protein binds to GABRB1 protein]] (PMID 10683198)
- Ether promotes the reaction [Glycine Agents results in increased activity of GLRA1 protein] (PMID 10683198)
